TAD2 (SGD:S000003572)
GO-CAM causal activity model. Organism: Saccharomyces cerevisiae S288C.

Annotated activities:
- TAD2 acts in tRNA modification [direct assay: PMID 10550050]
- TAD2 has tRNA-specific adenosine deaminase activity [direct assay: PMID 10550050]
- TAD2 has zinc ion binding [automatically integrated combinatorial: PMID 30358795]
Other statements:
- TAD2 (located in cytoplasm) [high throughput direct assay: PMID 14562095]
- TAD2 (located in nucleus) [high throughput direct assay: PMID 14562095]